Organism: Acetivibrio thermocellus (strain ATCC 27405 / DSM 1237 / JCM 9322 / NBRC 103400 / NCIMB 10682 / NRRL B-4536 / VPI 7372) (Clostridium thermocellum)

Sub-pathway: CO(2) and NH(3) from urea (urease route)
Step 1 of 1: Urease subunit gamma, gene ureA (Cthe_1818), UniProt A3DGG0, EC 3.5.1.5
  urea + 2 H2O + H(+) = hydrogencarbonate + 2 NH4(+) [RHEA:20557]
  Location: Cytoplasm
  Evidence for the pathway: by sequence model
Step 1 of 1: Urease subunit beta, gene ureB (Cthe_1817), UniProt A3DGF9, EC 3.5.1.5
  urea + 2 H2O + H(+) = hydrogencarbonate + 2 NH4(+) [RHEA:20557]
  Location: Cytoplasm
  Evidence for the pathway: by sequence model
Step 1 of 1: Urease subunit alpha, gene ureC (Cthe_1816), UniProt A3DGF8, EC 3.5.1.5
  urea + 2 H2O + H(+) = hydrogencarbonate + 2 NH4(+) [RHEA:20557]
  Cofactors: Ni cation
  Location: Cytoplasm
  Evidence for the pathway: by sequence model

Pathway: urea degradation (nitrogen metabolism) in Acetivibrio thermocellus (strain ATCC 27405 / DSM 1237 / JCM 9322 / NBRC 103400 / NCIMB 10682 / NRRL B-4536 / VPI 7372) (Clostridium thermocellum).
